Dhx9: innate immunity interactions
Curated in InnateDB. Organism: Mus musculus.

- Eed physically associates with Dhx9 (physical association). coimmunoprecipitation, stem cell, embryo, PMID 24457600